Equation: apigenin + S-adenosyl-L-methionine = acacetin + S-adenosyl-L-homocysteine + H(+)
Participants:
- apigenin [apigenin-7-olate]: CHEBI:58470; formula C15H9O5, charge -1; SMILES O=c1cc(-c2ccc(O)cc2)oc2cc([O-])cc(O)c12
- S-adenosyl-L-methionine [S-adenosyl-L-methionine zwitterion]: CHEBI:59789; formula C15H23N6O5S, charge 1; SMILES C[S+](CC[C@H]([NH3+])C(=O)[O-])C[C@H]1O[C@@H](n2cnc3c(N)ncnc32)[C@H](O)[C@@H]1O
- acacetin [5-hydroxy-2-(4-methoxyphenyl)-4-oxo-4H-chromen-7-olate]: CHEBI:57284; formula C16H11O5, charge -1; SMILES COc1ccc(-c2cc(=O)c3c(O)cc([O-])cc3o2)cc1
- S-adenosyl-L-homocysteine [S-adenosyl-L-homocysteine zwitterion]: CHEBI:57856; formula C14H20N6O5S, charge 0; SMILES Nc1ncnc2c1ncn2[C@@H]1O[C@H](CSCC[C@H]([NH3+])C(=O)[O-])[C@@H](O)[C@H]1O
- H(+) [hydron]: CHEBI:15378; formula H, charge 1; SMILES [H+]
Reaction SMILES (left to right): O=C1C=C(C2=CC=C(O)C=C2)OC2=C1C(O)=CC([O-])=C2.C[S+](CC[C@H]([NH3+])C(=O)[O-])C[C@H]1O[C@@H](N2C=NC3=C2N=CN=C3N)[C@H](O)[C@@H]1O>>COC1=CC=C(C2=CC(=O)C3=C(/C=C([O-])\C=C/3O)O2)C=C1.NC1=NC=NC2=C1N=CN2[C@@H]1O[C@H](CSCC[C@H]([NH3+])C(=O)[O-])[C@@H](O)[C@H]1O.[H+]
Status: approved, chemically balanced.

Enzymes curated in Swiss-Prot (1 proteins, 1 organisms):
- Mentha piperita (Peppermint) (Mentha aquatica x Mentha spicata): OMT4 (Q6VMV8; physiological direction left-to-right; experimental; PMID:14697269)

Literature: PMID:14697269

Enzyme classification: EC 2.1.1.75, apigenin 4'-O-methyltransferase
Gene Ontology function: GO:0030754 apigenin 4'-O-methyltransferase activity
Cross-references: MetaCyc APIGENIN-4-O-METHYLTRANSFERASE-RXN; KEGG R03571
Comment: Published in: Kuroki, G. and Poulton, J.E. The para-O-methylation of apigenin to acacetin by cell-free extracts of Robinia pseudoacacia L. Z. Naturforsch. C: Biosci. 36 (1981) 916–920.
Rhea entry RHEA:20429.
